MNXR113295: (2E,6E)-farnesyl-diphosphate diphosphate-lyase [cyclizing, (-)-delta-cadinene-forming]

Reaction: diphosphate (MNXM11) + (-)-delta-cadinene (MNXM4894) = (2E,6E)-farnesyl diphosphate (MNXM1363833)
Mass and charge balanced.
Compounds:
- diphosphate (MNXM11; chebi:33019), HO7P2, charge -3, SMILES [H]OP(=O)([O-])OP(=O)([O-])[O-]
- (-)-delta-cadinene (MNXM4894; chebi:63703), C15H24, charge 0, SMILES CC1=C[C@H]2C(=C(C)CC[C@@H]2C(C)C)CC1
- (2E,6E)-farnesyl diphosphate (MNXM1363833; chebi:175763), C15H25O7P2, charge -3, SMILES CC(C)=CCC/C(C)=C/CC/C(C)=C/COP(=O)([O-])OP(=O)([O-])[O-]
EC numbers: 4.2.3.97 ((-)-delta-cadinene synthase)

The same reaction in each source database:
- KEGG R09897 ((2E,6E)-farnesyl-diphosphate diphosphate-lyase [cyclizing, (-)-delta-cadinene-forming]): trans,trans-Farnesyl diphosphate <=> (-)-delta-Cadinene + Diphosphate
- MetaCyc RXN-12832: (2E,6E)-farnesyl diphosphate => (-)-delta-cadinene + diphosphate
- Rhea 32015: (2E,6E)-farnesyl diphosphate = (-)-delta-cadinene + diphosphate
- ModelSEED rxn16735 ((2E,6E)-farnesyl-diphosphate diphosphate-lyase [cyclizing, (-)-delta-cadinene-forming]; (-)-delta-cadinene synthase; R09897): Farnesyldiphosphate = PPi + H+ + (-)-delta-Cadinene
